Apoc3 (MGI:MGI:88055)
Organism: Mus musculus
Type: Gene Ontology causal activity model

Annotated activities:
- Apoc3 acts causally upstream of or within triglyceride catabolic process [mutant phenotype: PMID 11590213]
- Apoc3 acts causally upstream of or within triglyceride mobilization [mutant phenotype: PMID 11551841]
- Apoc3 acts causally upstream of or within triglyceride metabolic process (occurs in plasma) [mutant phenotype: PMID 8089130]
- Apoc3 acts causally upstream of or within cholesterol metabolic process (occurs in plasma) [mutant phenotype: PMID 8864964]